A biochemical reaction

[Equation]
4-Carboxy-2-hydroxy-6-methoxy-6-oxohexa-2,4-dienoate + H2O <=> (1E)-4-Oxobut-1-ene-1,2,4-tricarboxylate + Methanol

[Compounds]
  H2O (C00001, H2O)
  Methanol (C00132, CH4O)
  (1E)-4-Oxobut-1-ene-1,2,4-tricarboxylate (C04434, C7H6O7)
  4-Carboxy-2-hydroxy-6-methoxy-6-oxohexa-2,4-dienoate (C18345, C8H8O7)

[Substrate-product pairs]
  Methanol / 4-Carboxy-2-hydroxy-6-methoxy-6-oxohexa-2,4-dienoate (RC00461)
  (1E)-4-Oxobut-1-ene-1,2,4-tricarboxylate / 4-Carboxy-2-hydroxy-6-methoxy-6-oxohexa-2,4-dienoate (RC03112)

[Pathways]
  Aminobenzoate degradation (map00627)
  Microbial metabolism in diverse environments (map01120)

Name of this reaction: 4-carboxy-2-hydroxy-6-methoxy-6-oxohexa-2,4-dienoate acylhydrolase
KEGG reaction R09273

[Comment]
  hydrolase
